Organism: Homo sapiens

Regulation collected from pathway and interaction resources:
MAP3K14 (Mitogen-activated protein kinase kinase kinase 14) acts on [this gene product] [PhosphoPoint, SPIKE; PMID 14743216]
Signalling regulators without a cited paper, each acts on [this gene product]: CHEK1 [HPRD, PhosphoSite, iPTMnet, phosphoELM]
Phosphorylation at Ser1049 by CHEK1 [HPRD, PhosphoSite, phosphoELM]
Binding partners, no direction known: AP2M1 [HPRD, SPIKE; PMID 12421765]

Intercellular roles and location: intracellular, transmembrane, transmembrane predicted

Target: RRP12
Identifier: Q5JTH9
Protein name: RRP12-like protein